Ankrah2021 - Genome scale metabolic model of Drosophila gut microbe Lactobacillus brevis (BioModels MODEL2002040005): Oxidative Phosphorylation
Organism: Levilactobacillus brevis
7 reactions and 22 genes.

reaction | equation | compartment | EC | gene rule | PMID
Inorganic diphosphatase | H2O + Diphosphate → H+ + 2 Phosphate | cytoplasm | 3.6.1.1 | LbDm2_0154 | -
Thioredoxin reductase (NADPH) | H+ + NADPH + Oxidized thioredoxin → NADP+ + Reduced thioredoxin | cytoplasm | 1.8.1.9 | (LbDm2_1368 or LbDm2_0540) and (LbDm2_0710 or LbDm2_0994 or LbDm2_0994) | -
Polyphosphate kinase | ATP + Diphosphate → ADP + Inorganic triphosphate | cytoplasm | 2.7.4.1 | LbDm2_0596 | -
ATP synthase three protons for one ATP | ADP [cytoplasm] + 3 H+ [extracellular] + Phosphate [cytoplasm] → ATP [cytoplasm] + H2O [cytoplasm] + 2 H+ [cytoplasm] | several | 3.6.3.14 | LbDm2_0648 and LbDm2_0647 and LbDm2_0646 and LbDm2_0645 and LbDm2_0644 and LbDm2_0643 and LbDm2_0642 and LbDm2_0641 | -
NOX1 | H+ + NADH + O2 → Hydrogen peroxide + NAD+ | cytoplasm | - | LbDm2_0995 or LbDm2_0995 or LbDm2_1606 or LbDm2_0995 or LbDm2_0883 | -
Menaquinol oxidase  71 protons | 2 H+ [cytoplasm] + Menaquinol 7 [cytoplasm] + 0.5 O2 [cytoplasm] → H2O [cytoplasm] + 2 H+ [extracellular] + Menaquinone 7 [cytoplasm] | several | 1.10.3.- | LbDm2_0807 and LbDm2_0808 and LbDm2_0809 and LbDm2_0810 | -
NADH dehydrogenase  Menaquinone 7  no proton | H+ + Menaquinone 7 + NADH → Menaquinol 7 + NAD+ | cytoplasm | 7.1.1.2 | LbDm2_1011 or LbDm2_1011 | -